7-deazaadenosine (cpd23717) in ModelSEED biochemistry

formula C11H15N4O4, charge 1, mass 266.0; SMILES Nc1[nH+]cnc2c1ccn2[C@@H]1O[C@H](CO)[C@@H](O)[C@H]1O; InChIKey HDZZVAMISRMYHH-KCGFPETGSA-O

Synonyms: sparsomycin A; tubercidin; tubercidine

MetaCyc CPD-13054

Formed in:
- H2O [inside] + ATP [inside] + 7-deazaadenosine [inside] => ADP [inside] + Phosphate [inside] + H+ [inside] + 7-deazaadenosine [outside] (rxn18737, EC 3.6.3.44)